Amastatin
KEGG compound C01552

[Properties]
Formula: C21H38N4O8
Exact mass: 474.2690
Mol weight: 474.55

[Cross-references]
CAS: 67655-94-1 69400-55-1
PubChem: 4710
ChEBI: 2624
KNApSAcK: C00018188
NIKKAJI: J18.575B J93.423B
